19-octacosenal (cpd25298) in ModelSEED biochemistry

formula C28H54O, charge 0, mass 406.0; SMILES CCCCCCCC/C=C/CCCCCCCCCCCCCCCCCC=O; InChIKey OQRCYPXTYUJJMF-MDZDMXLPSA-N

MetaCyc CPD-8464

Formed in:
- NADP + Octacosanol <=> NADPH + 3 H+ + 19-octacosenal (rxn36129, EC 1.1.1.71)
- NAD + Octacosanol <=> NADH + 3 H+ + 19-octacosenal (rxn36130, EC 1.1.1.71)
Consumed in:
- H2O + NADP + 19-octacosenal => NADPH + montanate (rxn36525, EC 1.2.1.5)
- H2O + NAD + 19-octacosenal => NADH + montanate (rxn36526, EC 1.2.1.5)